MNXR177628: undecaprenyl phosphate-alpha-L-Ara4N transferase

Reaction: 2 4-amino-4-deoxy-alpha-L-arabinopyranosyl di-trans,octa-cis-undecaprenyl phosphate (MNXM1365325) + alpha-Kdo-(2->4)-alpha-Kdo-(2->6)-lipid A (E. coli) (MNXM730505) = 2 di-trans,octa-cis-undecaprenyl phosphate (MNXM1372532) + alpha-Kdo-(2->4)-alpha-Kdo-(2->6)-[P4'-alpha-L-ara4N]-lipid A (E. coli) (MNXM728896)
Not balanced or not checked.
Compounds:
- 4-amino-4-deoxy-alpha-L-arabinopyranosyl di-trans,octa-cis-undecaprenyl phosphate (MNXM1365325; chebi:60463), C60H100NO7P, charge 0, SMILES CC(C)=CCC/C(C)=C/CC/C(C)=C/CC/C(C)=C\CC/C(C)=C\CC/C(C)=C\CC/C(C)=C\CC/C(C)=C\CC/C(C)=C\CC/C(C)=C\CC/C(C)=C\COP(=O)([O-])O[C@@H]1OC[C@H]([NH3+])[C@H](O)[C@H]1O
- alpha-Kdo-(2->4)-alpha-Kdo-(2->6)-lipid A (E. coli) (MNXM730505; chebi:58540), C110H196N2O39P2, charge -6, SMILES CCCCCCCCCCCCCC(=O)O[C@H](CCCCCCCCCCC)CC(=O)O[C@@H]1[C@@H](NC(=O)C[C@@H](CCCCCCCCCCC)OC(=O)CCCCCCCCCCC)[C@H](OC[C@H]2O[C@H](OP(=O)([O-])[O-])[C@H](NC(=O)C[C@H](O)CCCCCCCCCCC)[C@@H](OC(=O)C[C@H](O)CCCCCCCCCCC)[C@@H]2O)O[C@H](CO[C@]2(C(=O)[O-])C[C@@H](O[C@]3(C(=O)[O-])C[C@@H](O)[C@@H](O)[C@@H]([C@H](O)CO)O3)[C@@H](O)[C@@H]([C@H](O)CO)O2)[C@H]1OP(=O)([O-])[O-]
- di-trans,octa-cis-undecaprenyl phosphate (MNXM1372532; chebi:60392), C55H89O4P, charge -2, SMILES CC(C)=CCC/C(C)=C/CC/C(C)=C/CC/C(C)=C\CC/C(C)=C\CC/C(C)=C\CC/C(C)=C\CC/C(C)=C\CC/C(C)=C\CC/C(C)=C\CC/C(C)=C\COP(=O)([O-])[O-]
- alpha-Kdo-(2->4)-alpha-Kdo-(2->6)-[P4'-alpha-L-ara4N]-lipid A (E. coli) (MNXM728896; metacycM:L-ARA4N-MODIFIED-KDO2-LIPID-A), C115H207N3O42P2, charge -4, SMILES CCCCCCCCCCCCCC(=O)O[C@H](CCCCCCCCCCC)CC(=O)O[C@@H]1[C@@H](NC(=O)C[C@@H](CCCCCCCCCCC)OC(=O)CCCCCCCCCCC)[C@H](OC[C@H]2O[C@H](OP(=O)([O-])[O-])[C@H](NC(=O)C[C@H](O)CCCCCCCCCCC)[C@@H](OC(=O)C[C@H](O)CCCCCCCCCCC)[C@@H]2O)O[C@H](CO[C@@]2(C(=O)[O-])C[C@@H](O[C@]3(C(=O)[O-])C[C@@H](O)[C@@H](O)[C@@H]([C@H](O)CO)O3)[C@@H](O)[C@@H]([C@H](O)CO)O2)[C@H]1OP(=O)([O-])O[C@H]1OC[C@H]([NH3+])[C@H](O)[C@H]1O
EC numbers: 2.4.2.43 (lipid IVA 4-amino-4-deoxy-L-arabinosyltransferase)

The same reaction in each source database:
- ModelSEED rxn25998 (undecaprenyl phosphate-alpha-L-Ara4N transferase; 4-amino-4-deoxy-L-arabinose lipid A transferase; 4-amino-4-deoxy-alpha-L-2-aminoarabinopyranosyl ditrans,octacis-undecaprenyl phosphate:lipid IVA L-2-aminoarabinopyranosyltransferase; RXN0-2001.c; lipid IVA 4-amino-4-deoxy-L-arabinosyltransferase; polymyxin resistance protein PmrK, arnT (gene name)): kdo2-lipid a + 2 Undecaprenyl phosphate alpha-L-Ara4N = 2 di-trans,poly-cis-Undecaprenyl phosphate + 4'-alpha-L-Ara4N-alpha-Kdo-(2->4)-alpha-Kdo-(2->6)-[P4'-alpha-L-ara4N]-lipid A
- ModelSEED rxn25999 (undecaprenyl phosphate-alpha-L-Ara4N transferase; 4-amino-4-deoxy-L-arabinose lipid A transferase; 4-amino-4-deoxy-alpha-L-2-aminoarabinopyranosyl ditrans,octacis-undecaprenyl phosphate:lipid IVA L-2-aminoarabinopyranosyltransferase; RXN0-2001.p; lipid IVA 4-amino-4-deoxy-L-arabinosyltransferase; polymyxin resistance protein PmrK, arnT (gene name)): kdo2-lipid a + 2 Undecaprenyl phosphate alpha-L-Ara4N = 2 di-trans,poly-cis-Undecaprenyl phosphate + 4'-alpha-L-Ara4N-alpha-Kdo-(2->4)-alpha-Kdo-(2->6)-[P4'-alpha-L-ara4N]-lipid A
